Pathway figure: Interactions Between Carbon Metabolism and Photosynthetic Electron Transport in a Chlamydomonas reinhardtii Mutant Without CO2 Fixation by RuBisCO
Paper: Interactions Between Carbon Metabolism and Photosynthetic Electron Transport in a Chlamydomonas reinhardtii Mutant Without CO2 Fixation by RuBisCO. Maureen Saint-Sorny, et al. Front Plant Sci. 2022;13:876439. PMC9096841, F8

Caption: Model of central C metabolism in Chlamydomonas reinhardtii ΔrbcL mutant depending on the carbon status. The relative changes of the abundance of 19 metabolites is represented using colored squares extracted from a heatmap. The top four squares are replicates that represent metabolite abundance in presence of acetate, and the bottom four in absence of acetate, both after a 5 min light treatment (300 μmol photons m–2 s–1). The major pathways shown are the glyoxylate and TCA cycles represented together, the gluconeogenic pathway from PYR and PEP to Starch, the Oxidative Pentose Phosphate pathway (gray arrows) and the Calvin Benson Bassham cycle, represented here as “broken” due to the absence of RuBisCO (dotted gray arrows). The width of the black arrows represents the preferential flows in heterotrophic conditions. Purple arrows represents preferential flows in absence of acetate. Glc, glucose; GTP, Guanosine-5’-triphosphate; 6PGL, 6-phosphogluconolactone; 6PG, 6-phosphogluconic acid. Data has been normalized by metabolite and heatmaps have been generated by the heatmaply package on Rstudio. Color is based on correlation coefficient according to the color scale indicated.
